Pathway figure: Novel Insights and Current Evidence for Mechanisms of Atherosclerosis: Mitochondrial Dynamics as a Potential Therapeutic Target
Paper: Novel Insights and Current Evidence for Mechanisms of Atherosclerosis: Mitochondrial Dynamics as a Potential Therapeutic Target. Dan Li, et al. Front Cell Dev Biol. 2021;9:673839. PMC8293691, F2
Text mining of the figure suggests these Homo sapiens genes: BAX, OPA1, MFN1, FIS1, SIRT3, MTOR, TLR9, NLRP3, ZAN, CGAS
Text mining of the figure suggests these Mus musculus genes: Bax, Opa1, Mfn1, Fis1, Sirt3, Mtor, Tlr9, Nlrp3, Casp1, Zan, Cgas

Caption: The mechanism of atherosclerosis formation caused via dysfunction of mitochondrial function and dynamics. (A) ROS produced in the respiratory chains of mitochondria can cause damage to mtDNA. (B) Ox-LDL induced the change of MMP, lead to Ca2+ influx, ROS production and mitochondrial damage. In addition, the decrease of MFN and OPA1 levels can also lead to the change of MMP and damage of mitochondria. (C) PPAR deletion decreases Mfn2 expression and PGC-1 expression, and leading to mitochondrial dysfunction; AMPK activates endothelial cells through the phosphatidyl inositol 3 kinase protein kinase B (PI3Kb) pathway, stimulates eNOS activation, and generates NO to protect endothelial cells; Mfn2 can inhibit the PI3K/Akt pathway by activating the mitochondrial apoptotic pathway, resulting in VSMC apoptosis. (D) DAMP promotes inflammation by activating PRRs. mtDNA can activate NF-κB and trigger TLR9 signaling pathway to mediate p38 pathway. Mitochondrial damage induces NLRP3 activation, and NLRP3 amplify the production of ROS. (E) Silencing Drp1 can inhibit mitochondrion fission, decrease ROS levels and inhibits smooth muscle cell migration. (F) Mfn2 deficiency leads to the increase of Ca2+ expression in cardiomyocytes, mitochondrial swelling, and eventually leads to cardiac hypertrophy. (G) Diabetes mellitus, insulin resistance, dyslipidemia, obesity, hypertension and aging may damage mitochondrial function, and lead to the development of atherosclerosis. mtDNA, mitochondrial DNA; Drp1, dynamin-related protein; Mfn1, mitofusin 1; Mfn2, mitofusin 2; OPA1, optic atropy-1; Fis1, mitochondrial fission protein 1; MMP (Δψm), mitochondrial membrane potential; mPTP, mitochondrial permeability transition pore open; Cyt c, cytochrome C; ROS, reactive oxygen species; LOX-1, lectin-type oxidized LDL receptor 1; ox-LDL, oxidized low density lipoprotein; DAMP, damage-associated molecular pattern; PI3K, phosphatidyl inositol 3; NF-κB, nuclear factor-κB; TyrRS-PARP1, tyrosyl transfer- RNA synthetase (TyrRS) and poly (ADP-ribose) polymerase 1 (PARP1).
